alizarin biosynthesis

Organisms with evidence: not recorded in this copy
Source: MetaCyc

Identifier: PWY-5802
Pathway class: Quinone Secondary Metabolite Biosynthesis
Linked pathways: 1,4-dihydroxy-2-naphthoate -> 1,4-dihydroxy-2-naphthoate biosynthesis II (plants)
Expected taxonomic range: Rubiaceae
Expected taxonomic range: Rubiaceae

Reaction steps:
1. prenyl diphosphate + 1,4-dihydroxy-2-naphthoate => alizarin + diphosphate (EC 2.5.1.-; RXN-9105)
   no enzyme is linked to this step in the database
